Type: small molecule
Organism: Homo sapiens

Targets:
[this small molecule] up-regulates the activity of P2RY14 by chemical activation. PMID 31160049

Regulator: UDP-D-glucose
Identifier: CHEBI:18066